EGFR
Organism: Homo sapiens

Complexes listed under this subunit:
- EGFR, ERBB4 [Cellinker]
- EGFR, SHC1 [PDB; PDB:5czi]
- EGFR, IGHG1 [PDB; PDB:3b2v]
- EGFR, , Q8TCD0 [PDB; PDB:6aru]
- EGFR x2, CBLB x2 [PDB; PDB:3pfv]
- EGFR x2, EPGN x2 [PDB; PDB:5wb8]
- EGFR, EGF, ERBB2 [PDB; PDB:8hgo]
- EREG, EGFR, ERBB2 [PDB; PDB:8hgp]
- EGFR x2, CBL x2 [PDB; PDB:3buo, PDB:3ob2]
- FZD9, LRP6, EGFR [ICELLNET; PMID 31110287]
- FZD9, LRP5, EGFR [ICELLNET; PMID 31110287]
- EGFR x2, TGFA x2 [PDB; PDB:7sz5, PDB:7sz7, PDB:1mox]
- EGFR x8, IGKC x8, IGHG1 x8 [PDB; PDB:3c09, PDB:3b2u]
- EGFR x2, CBLC x2 [PDB; PDB:3vrp, PDB:3vrr, PDB:3op0]
- ST3GAL6-EGFR complex: EGFR, ST3GAL6 [CORUM; PMID 28423672]
- EGFR x2, ERBB3 x2 [PDB, SPIKE; PDB:4riw, PDB:4rix, PDB:4riy]
- EREG x4, EGFR x4 [PDB; PDB:7len, PDB:7lfr, PDB:7lfs, PDB:5wb7]
- CDCP1-Src-EGFR complex: EGFR, SRC, CDCP1 [CORUM; PMID 27495374]
- EGFR, ERBB2 [CellChatDB, Cellinker, KEGG-MEDICUS, PDB; PDB:2ks1]
- PARK2-EPS15-EGFR complex: PRKN, EGFR, EPS15 [CORUM; PMID 16862145]
- PTEN-NHERF1-EGFR complex: NHERF1, EGFR, PTEN [CORUM; PMID 26531778]
- EGFR-CBL-GRB2 complex: EGFR, CBL, GRB2 [CORUM, Compleat; PMID 15782196]
- ITGAV-ITGB3-EGFR complex: EGFR, ITGB3, ITGAV [CORUM, Compleat; PMID 15834425]
- SH3KBP1-CBLB-EGFR complex: EGFR, CBLB, SH3KBP1 [CORUM, Compleat; PMID 12177062]
- Sh3kbp1-Cblb-Egfr complex: EGFR, CBLB, ERBB4, SH3KBP1 [Compleat; PMID 12177062]
- RIN1-STAM2-EGFR complex, EGF stimulated: STAM2, EGFR, RIN1 [CORUM, Compleat; PMID 17403676]
- Multiprotein complex (monoubiquitination): EGFR, CBLB, Q5U5U6, SH3KBP1 [CORUM; PMID 12218189]
- EGFR x2 [PDB; PDB:7ky0, PDB:8gk5, PDB:6p8q, PDB:6tfy, PDB:6tg1, PDB:7jxi, PDB:8po2, PDB:7a6j]
- EGFR x2, ERRFI1 x2 [PDB; PDB:2rfd, PDB:4zjv, PDB:4i21, PDB:2rf9, PDB:4r3p, PDB:4r3r, PDB:2rfe]
- Egfr-Grb2-mSos1 complex, EGF stimulated: EGFR, GRB2, SOS1, SOS2, ERBB4 [Compleat; PMID 8940013]
- CIN85-CBL-SH3GL2-EGFR complex, EGF stimulated: EGFR, CBL, Q3V639, SH3KBP1 [CORUM; PMID 11894095]
- EGFR-containing signaling complex: PIK3C2A, PIK3C2B, EGFR, ERBB2 [CORUM, Compleat; PMID 10805725]
- SNX complex (SNX1, SNX1a, SNX2, SNX4, EGFR): SNX2, SNX4, EGFR, SNX1 [CORUM, Compleat; PMID 9819414]
- CIN85-CBL-SH3GL2-EGFR complex, EGF stimulated: EGFR, CBL, SH3KBP1, SH3GL2 [Compleat; PMID 11894095]
- EGFR x2, EGF x2 [PDB; PDB:1ivo, PDB:8hgs, PDB:7syd, PDB:7om4, PDB:7sz1, PDB:7sye, PDB:3njp, PDB:7sz0]
- AP-2 adaptor complex: AP2A2, AP2A1, EGFR, EPS15, AP2S1, PICALM, SLC18A3, LDLRAP1, SGIP1 [Compleat; PMID 12036598, 14702346, 16262731, 12451172, 10753805]